6-(4-chlorophenylsulfanyl)-2,4-hexadienoic acid hydroxyamide
Homo sapiens, Comparative Toxicogenomics Database, MeSH C568358

Effects on cell and tissue processes:
- 6-(4-chlorophenylsulfanyl)-2,4-hexadienoic acid hydroxyamide results in increased histone H3-K9 acetylation, in Bone and Bones, Cell Line, Tumor (PMID 21972037)
